Relations of Homo sapiens PGAM2 in Comparative Toxicogenomics Database, through Pathway Commons
Gene-to-gene relations here were derived automatically, often by joining two papers through a shared chemical. They need not mean that one gene acts on the other.

PGAM2 has its expression controlled by TGFB1 [PMID 30165855].
PGAM2 is affected by 17beta-estradiol [PMID 30165855]; Lactic Acid [PMID 30851411]; benzo[a]pyrene [PMID 27901495]; doxorubicin [PMID 19915844, 28940058, 29385562, 29803840]; hydralazine [PMID 17183730]; iron dichloride [PMID 35984750]; sodium arsenite [PMID 23648393]; sunitinib [PMID 31533062]; triclosan [PMID 30510588]; urethane [PMID 28818685]; valproic acid [PMID 17183730, 29154799].